Organism: Salmonella paratyphi A (strain ATCC 9150 / SARB42)

Member: N-acetylmuramic acid 6-phosphate etherase, gene murQ (SPA0294), UniProt Q5PII8, EC 4.2.1.126
  N-acetyl-D-muramate 6-phosphate + H2O = N-acetyl-D-glucosamine 6-phosphate + (R)-lactate [RHEA:26410]
  Function: Specifically catalyzes the cleavage of the D-lactyl ether substituent of MurNAc 6-phosphate, producing GlcNAc 6-phosphate and D-lactate. Together with AnmK, is also required for the utilization of anhydro-N-acetylmuramic acid (anhMurNAc) either imported from the medium or derived from its own cell wall murein, and thus plays a role in cell wall recycling.
  Evidence for the pathway: by sequence model

Pathway: N-acetylmuramate degradation (amino-sugar metabolism) in Salmonella paratyphi A (strain ATCC 9150 / SARB42).
